4-methyl-5-nitrocatechol 5-monooxygenase
Rhea reaction RHEA:48012

Enzyme classification: EC 1.14.13.210, 4-methyl-5-nitrocatechol 5-monooxygenase
Equation: 4-methyl-5-nitrocatechol + NADPH + O2 = 2-hydroxy-5-methylquinone + nitrite + NADP(+) + H2O + H(+)
Left side:
- 4-methyl-5-nitrocatechol: CHEBI:81666; formula C7H7NO4, charge 0; SMILES Cc1cc(O)c(O)cc1[N+](=O)[O-]
- NADPH [NADPH(4−)]: CHEBI:57783; formula C21H26N7O17P3, charge -4; SMILES NC(=O)C1=CN([C@@H]2O[C@H](COP(=O)([O-])OP(=O)([O-])OC[C@H]3O[C@@H](n4cnc5c(N)ncnc54)[C@H](OP(=O)([O-])[O-])[C@@H]3O)[C@@H](O)[C@H]2O)C=CC1
- O2 [dioxygen]: CHEBI:15379; formula O2, charge 0; SMILES O=O
Right side:
- 2-hydroxy-5-methylquinone [2-oxido-5-methylquinone]: CHEBI:88190; formula C7H5O3, charge -1; SMILES CC1=CC(=O)C([O-])=CC1=O
- nitrite: CHEBI:16301; formula NO2, charge -1; SMILES O=N[O-]
- NADP(+) [NADP(3−)]: CHEBI:58349; formula C21H25N7O17P3, charge -3; SMILES NC(=O)c1ccc[n+]([C@@H]2O[C@H](COP(=O)([O-])OP(=O)([O-])OC[C@H]3O[C@@H](n4cnc5c(N)ncnc54)[C@H](OP(=O)([O-])[O-])[C@@H]3O)[C@@H](O)[C@H]2O)c1
- H2O [water]: CHEBI:15377; formula H2O, charge 0; SMILES O
- H(+) [hydron]: CHEBI:15378; formula H, charge 1; SMILES [H+]
Reaction SMILES (left to right): CC1=C([N+](=O)[O-])C=C(O)C(O)=C1.NC(=O)C1=CN([C@@H]2O[C@H](COP(=O)([O-])OP(=O)([O-])OC[C@H]3O[C@@H](N4C=NC5=C4N=CN=C5N)[C@H](OP(=O)([O-])[O-])[C@@H]3O)[C@@H](O)[C@H]2O)C=CC1.O=O>>CC1=CC(=O)C([O-])=CC1=O.O=N[O-].NC(=O)C1=CC=C[N+]([C@@H]2O[C@H](COP(=O)([O-])OP(=O)([O-])OC[C@H]3O[C@@H](N4C=NC5=C4N=CN=C5N)[C@H](OP(=O)([O-])[O-])[C@@H]3O)[C@@H](O)[C@H]2O)=C1.[H]O[H].[H+]
Status: approved, chemically balanced.
Cross-references: MetaCyc RXN-8821; KEGG R09234

Enzymes curated in Swiss-Prot (1 proteins, 1 organisms):
- Burkholderia sp: dntB, 4-methyl-5-nitrocatechol 5-monooxygenase (Q2PWU9; experimental; PMID:16751499, PMID:8830701)

Literature: PMID:16751499, PMID:8830701
